RHEA:55148: (4-alkanoyl-5-oxo-2,5-dihydrofuran-3-yl)methyl phosphate reductase

Enzyme classification: EC 1.3.1.113, (4-alkanoyl-5-oxo-2,5-dihydrofuran-3-yl)methyl phosphate reductase
Equation: a [(3S,4R)-4-alkanoyl-5-oxooxolan-3-yl]methyl phosphate + NADP(+) = a (4-alkanoyl-5-oxo-2,5-dihydrofuran-3-yl)methyl phosphate + NADPH + H(+)
Participants:
- a [(3S,4R)-4-alkanoyl-5-oxooxolan-3-yl]methyl phosphate [[(3S,4R)-4-alkanoyl-5-oxooxolan-3-yl]methyl phosphate(2−)]: CHEBI:138621; formula C6H6O7PR, charge -2; SMILES *C(=O)[C@@H]1C(=O)OC[C@H]1COP(=O)([O-])[O-]
- NADP(+) [NADP(3−)]: CHEBI:58349; formula C21H25N7O17P3, charge -3; SMILES NC(=O)c1ccc[n+]([C@@H]2O[C@H](COP(=O)([O-])OP(=O)([O-])OC[C@H]3O[C@@H](n4cnc5c(N)ncnc54)[C@H](OP(=O)([O-])[O-])[C@@H]3O)[C@@H](O)[C@H]2O)c1
- a (4-alkanoyl-5-oxo-2,5-dihydrofuran-3-yl)methyl phosphate [(4-alkanoyl-5-oxo-2,5-dihydrofuran-3-yl)methyl phosphate(2−)]: CHEBI:138603; formula C6H4O7PR, charge -2; SMILES *C(=O)C1=C(COP(=O)([O-])[O-])COC1=O
- NADPH [NADPH(4−)]: CHEBI:57783; formula C21H26N7O17P3, charge -4; SMILES NC(=O)C1=CN([C@@H]2O[C@H](COP(=O)([O-])OP(=O)([O-])OC[C@H]3O[C@@H](n4cnc5c(N)ncnc54)[C@H](OP(=O)([O-])[O-])[C@@H]3O)[C@@H](O)[C@H]2O)C=CC1
- H(+) [hydron]: CHEBI:15378; formula H, charge 1; SMILES [H+]
Reaction SMILES (left to right): *C(=O)[C@]1([H])C(=O)OC[C@@]1([H])COP(=O)([O-])[O-].NC(=O)C1=CC=C[N+]([C@@H]2O[C@H](COP(=O)([O-])OP(=O)([O-])OC[C@H]3O[C@@H](N4C=NC5=C4N=CN=C5N)[C@H](OP(=O)([O-])[O-])[C@@H]3O)[C@@H](O)[C@H]2O)=C1>>*C(=O)C1=C(COP(=O)([O-])[O-])COC1=O.NC(=O)C1=CN([C@@H]2O[C@H](COP(=O)([O-])OP(=O)([O-])OC[C@H]3O[C@@H](N4C=NC5=C4N=CN=C5N)[C@H](OP(=O)([O-])[O-])[C@@H]3O)[C@@H](O)[C@H]2O)C=CC1.[H+]
Status: approved, chemically balanced.
Cross-references: MetaCyc RXN-18654; KEGG R11927
General form of 1 reaction(s):
- [(3S,4R)-4-(6-methylheptanoyl)-5-oxooxolan-3-yl]methyl phosphate + NADP(+) = [4-(6-methylheptanoyl)-5-oxo-2H-furan-3-yl]methyl phosphate + NADPH + H(+) (RHEA:55144)

Enzymes curated in Swiss-Prot (1 proteins, 1 organisms):
- Streptomyces griseus subsp. griseus (strain JCM 4626 / CBS 651.72 / NBRC 13350 / KCC S-0626 / ISP 5235): bprA, (4-alkanoyl-5-oxo-2,5-dihydrofuran-3-yl)methyl phosphate reductase (B1VN94; physiological direction right-to-left; experimental; PMID:17277085)

Literature: PMID:17277085
